Secalciferol (cpd04848) in ModelSEED biochemistry

formula C27H44O3, charge 0, mass 416.0; SMILES C=C1CC[C@H](O)C/C1=C\C=C1/CCC[C@]2(C)[C@@H]([C@H](C)CC[C@@H](O)C(C)(C)O)CC[C@@H]12; InChIKey FCKJYANJHNLEEP-QJQBGXGLSA-N

Synonyms: (24R)-24,25-dihydroxycalciol; (3R,5Z,7E,24R)-9,10-seco-5,7,10(19)-cholestatriene-3,24,25-triol; 24(R),25-Dihydroxyvitamin D3; 24R,25-dihydroxyvitamin D3

KEGG C07712; MetaCyc CPD-13032; BiGG 2425dhvitd3

Formed in:
- NADPH + O2 + H+ + Calcidiol => H2O + NADP + Secalciferol (rxn16358, EC 1.14.13.126)
- O2 + 2 H+ + Calcidiol + 2 Reduced-adrenal-ferredoxins <=> H2O + Secalciferol + 2 Oxidized-adrenal-ferredoxins (rxn46152)
Consumed in:
- O2 + 2 H+ + Secalciferol + 2 Reduced-adrenal-ferredoxins <=> H2O + Calcitetrol + 2 Oxidized-adrenal-ferredoxins (rxn41950, EC 1.14.15.18)